Pathway figure: MoCha: Molecular Characterization of Unknown Pathways
Paper: MoCha: Molecular Characterization of Unknown Pathways. Daniel Lobo, et al. J Comput Biol. 2016 Apr 1;23(4):291-297. PMC4827307, F2
Automatic matches of the figure's words to Homo sapiens gene names (unchecked): SSB, RAD51, SELENON

Caption: Use example of MoCha for finding a common unknown regulator between four genes from a reverse-engineered regulatory network of Eschericha coli. A search of a common pathway component between the four genes found recF as the most probable candidate directly or indirectly interacting with all the four input components.
